Sco-GEM: Alanine, aspartate and glutamate metabolism
Organism: Streptomyces coelicolor A3(2)
4 reactions and 4 genes.
The model file names no subsystems; reactions are grouped by the subsystem or pathway that their identifiers have in BiGG, VMH, KEGG or MetaCyc, so a group may be only a fragment of its pathway.

1. 2-oxoglutaramate amidase;2-ketoglutaramate amidase;2-oxoglutaramate omega-amidase (2OGLUAH), EC 3.5.1.111
   2-oxoglutaramate + H2O => 2-Oxoglutarate + Ammonium  (cytoplasm)
   Genes: G_SCO3807

2. glutamate dehydrogenase (NADP, irreversible) (GLUDyi), EC 1.4.1.4
   2-Oxoglutarate + H+ + NADPH + Ammonium <=> L-Glutamate + H2O + NADP+  (cytoplasm)
   Genes: SCO4683

3. alanine:glyoxylate aminotransferase;alanine--glyoxylate aminotransferase;serine--pyruvate aminotransferase (AGT), EC 2.6.1.44
   L-Alanine + Glyoxylate <=> Glycine + Pyruvate  (cytoplasm)
   Genes: SCO6412

4. gamma aminobutyrate transaminase;gamma-aminobutyrate transaminase (pyruvate dependent) (GABTA), EC 2.6.1.96
   4-Aminobutanoate + Pyruvate <=> L-Alanine + Succinic semialdehyde  (cytoplasm)
   Genes: G_SCO5655